Caption: Illustration of flavonoids biosynthesis pathway and expression levels of candidate structural genes in R. agastum and R. irroratum flowers
Paper: The role of RaDFR2 regulating flower color formation in Rhododendron agastum. Hongxi Shi, et al. BMC Plant Biol. 2026;26(NA). PMC13085677, F4
Pathway figure: Illustration of flavonoids biosynthesis pathway and expression levels of candidate structural genes in R
